ZNF8-ERVK3-1 (Homo sapiens): relations recorded in Comparative Toxicogenomics Database

ZNF8-ERVK3-1 is affected by Licochalcone B [PMID 33647349].